Target: MEIS1
Organism: Homo sapiens
Identifier: O00470
Protein name: Homeobox protein Meis1

Regulation collected from pathway and interaction resources:
- HOXA9 (Homeobox protein Hox-A9) activates MEIS1 [BioGRID, HINT, HPRD, InnateDB, SIGNOR; PMID 9343407, 10082572, 15161102]
- HOXD13 (Homeobox protein Hox-D13) activates MEIS1 [HINT, HPRD, SIGNOR; PMID 15617687, 16087734, 9343407]
- HOXD10 (Homeobox protein Hox-D10) activates MEIS1 [SIGNOR; PMID 9343407]
- HOXD11 (Homeobox protein Hox-D11) activates MEIS1 [HPRD, SIGNOR; PMID 9343407]
- HOXD12 (Homeobox protein Hox-D12) activates MEIS1 [HPRD, SIGNOR; PMID 9343407]
- HOXD9 (Homeobox protein Hox-D9) activates MEIS1 [SIGNOR; PMID 10523646]
- KMT2A (Histone-lysine N-methyltransferase 2A) activates MEIS1 [SPIKE; PMID 16199523]
- AR (Androgen receptor) regulates transcription of MEIS1 [HTRIdb; PMID 20610535]
- ARX (Homeobox protein ARX) induces transcription of MEIS1 [NTNU.Curated; PMID 22355284]
- CREB1 (Cyclic AMP-responsive element-binding protein 1) induces transcription of MEIS1 [ExTRI, GEREDB, NTNU.Curated; PMID 19620287]
- DNMT3A (DNA (cytosine-5)-methyltransferase 3A) represses transcription of MEIS1 [SIGNOR; PMID 28288143]
- DOT1L (Histone-lysine N-methyltransferase, H3 lysine-79 specific) induces transcription of MEIS1 [SIGNOR; PMID 20854876]
- E2F1 (Transcription factor E2F1) induces transcription of MEIS1 [DoRothEA-A, HTRI, HTRIdb, PAZAR, DoRothEA confidence A; PMID 12629508]
- ELF1 (ETS-related transcription factor Elf-1) induces transcription of MEIS1 [ExTRI, GEREDB, HOCOMOCO, JASPAR, NTNU.Curated, TRRUST, DoRothEA confidence A; PMID 20600580]
- GFI1B (Zinc finger protein Gfi-1b) represses transcription of MEIS1 [ExTRI, NTNU.Curated; PMID 23308270]
- HOXA9 (Homeobox protein Hox-A9) induces transcription of MEIS1 [NTNU.Curated; PMID 19620287]
- KMT2A (Histone-lysine N-methyltransferase 2A) induces transcription of MEIS1 [GEREDB, IntAct, ReMap, TFe, DoRothEA confidence A; PMID 15160920]
- MYC (Myc proto-oncogene protein) induces transcription of MEIS1 [DoRothEA-A, HTRI, HTRIdb, RegNetwork, TRED, DoRothEA confidence A; PMID 12747840]
- PBX2 (Pre-B-cell leukemia transcription factor 2) induces transcription of MEIS1 [JASPAR, TRRUST, DoRothEA confidence C; PMID 24617557]
- PKNOX1 (Homeobox protein PKNOX1) induces transcription of MEIS1 [HOCOMOCO, TRRUST, DoRothEA confidence C; PMID 12732210]
- POU5F1 (POU domain, class 5, transcription factor 1) induces transcription of MEIS1 [ExTRI, NTNU.Curated, ReMap, DoRothEA confidence D; PMID 23451132]
- RARG (Retinoic acid receptor gamma) induces transcription of MEIS1 [ExTRI, NTNU.Curated; PMID 23264745]
- SPI1 (Transcription factor PU.1) induces transcription of MEIS1 [PAZAR, SIGNOR, DoRothEA confidence D; PMID 26622774]
- TFAP2A (Transcription factor AP-2-alpha) induces transcription of MEIS1 [ExTRI, NTNU.Curated, Pavlidis2021; PMID 23660297]
- TLX1 (T-cell leukemia homeobox protein 1) represses transcription of MEIS1 [ExTRI, NTNU.Curated; PMID 24548444]
- hsa-miR-101-3p targets the mRNA of MEIS1 [miRTarBase; PMID 18308931]
- hsa-miR-155-5p targets the mRNA of MEIS1 [miR2Disease, miRTarBase, miRecords; PMID 18950466]
- hsa-miR-196b-5p targets the mRNA of MEIS1 [miRTarBase; PMID 22353710]
- hsa-miR-204-5p targets the mRNA of MEIS1 [miR2Disease, miRTarBase; PMID 18308931]
- hsa-miR-495-3p targets the mRNA of MEIS1 [miRTarBase, ncRDeathDB; PMID 23132946]
- hsa-miR-495-5p targets the mRNA of MEIS1 [ncRDeathDB; PMID 23132946]
- Binding partners, no direction known: CREB1 [HINT, IntAct; PMID 18160048, 20541704]; HOXA11 [HINT, HPRD; PMID 15617687, 16087734]; HOXA13 [HINT, HPRD; PMID 15617687, 16087734]; HOXB13 [HINT, HPRD; PMID 28473536, 9343407]; PBX1 [BioGRID, HINT, HPRD, InnateDB; PMID 10373562, 10523646, 10082572, 19799567, 20541704]; TLX1 [HINT, HPRD; PMID 16357834, 19559479, 11342305]

Intercellular roles and location: intracellular
SIGNOR pathways: Acute Myeloid Leukemia